ModelSEED biochemistry: compounds

1D-myo-inositol (3,5,6)-trisphosphate (cpd27291): formula C6H9O15P3, charge -6, mass 420.0; SMILES O=P([O-])([O-])O[C@@H]1[C@@H](O)[C@H](OP(=O)([O-])[O-])[C@@H](OP(=O)([O-])[O-])[C@H](O)[C@@H]1O; InChIKey MMWCIQZXVOZEGG-HOZKJCLWSA-H; synonyms myo-inositol (3,5,6)-trisphosphate; D-myo-inositol (3,5,6)-trisphosphate; I(3,5,6)P3; Ins(3,5,6)P3; MetaCyc INS356P3
2-iodoacetamide (cpd27292): formula C2H4INO, charge 0, mass 185.0; SMILES NC(=O)CI; InChIKey PGLTVOMIXTUURA-UHFFFAOYSA-N; synonyms N-(3-methoxy-4-butoxybenzyl)thiobarbituric acid; acetamide, 2-iodo-; iodoacetamide; iodoacetoamide; monoiodoacetamide; surauto; MetaCyc IODOACETAMIDE
ethyl iodide (cpd27294): formula C2H5I, charge 0, mass 156.0; SMILES CCI; InChIKey HVTICUPFWKNHNG-UHFFFAOYSA-N; synonyms iodoethane; MetaCyc IODOETHANE
IS30-Insertion-Sequences (cpd27297): synonyms an insertion sequence element IS30; MetaCyc IS30-Insertion-Sequences; reaction: IS30-Insertion-Sequences <=> IS30-with-Integrated-Transposon (rxn26122)
IS30-with-Integrated-Transposon (cpd27298): synonyms an insertion sequence IS30 with integrated transposon; MetaCyc IS30-with-Integrated-Transposon; reaction: IS30-Insertion-Sequences <=> IS30-with-Integrated-Transposon (rxn26122)
2-methylpropionamide (cpd27299): formula C4H9NO, charge 0, mass 87.0; SMILES CC(C)C(N)=O; InChIKey WFKAJVHLWXSISD-UHFFFAOYSA-N; synonyms isobutyramide; MetaCyc ISOBUTYRAMIDE
L-isoglutamine (cpd27300): formula C5H10N2O3, charge 0, mass 146.0; SMILES NC(=O)[C@@H]([NH3+])CCC(=O)[O-]; InChIKey AEFLONBTGZFSGQ-VKHMYHEASA-N; MetaCyc ISOGLUTAMINE; reaction: H2O + Formylisoglutamine => Formate + L-isoglutamine (rxn24322)
2,5-furandione, dihydro-3-methylene- (cpd27302): formula C5H4O3, charge 0, mass 112.0; SMILES C=C1CC(=O)OC1=O; InChIKey OFNISBHGPNMTMS-UHFFFAOYSA-N; synonyms dihydro-3-methylene-2,5-furandione; itaconic acid anhydride; itaconic anhydride; methylenesuccinic anhydride; succinic anhydride, methylene-; MetaCyc ITACONIC-ANHYDRIDE
Immunoglobulin-G-Glycopeptides (cpd27304): synonyms an immunoglobulin G glycopeptide; MetaCyc Immunoglobulin-G-Glycopeptides; reaction: H2O + Immunoglobulin-G-Glycopeptides <=> alpha-L-fucopyranose + Immunoglobulin-G-Glycopeptides-fragments (rxn17908)
Immunoglobulin-G-Glycopeptides-fragments (cpd27305): synonyms fragments of immunoglobuline G glycopeptide; MetaCyc Immunoglobulin-G-Glycopeptides-fragments; reaction: H2O + Immunoglobulin-G-Glycopeptides <=> alpha-L-fucopyranose + Immunoglobulin-G-Glycopeptides-fragments (rxn17908)
Inactive-citramalate-lyases (cpd27306): synonyms citramalate lyase, deacetyl form; citramalate lyase, inactive; citramalate lyase, thiol form; MetaCyc Inactive-citramalate-lyases; reaction: ATP + Acetate + Inactive-citramalate-lyases <=> PPi + AMP + Citramalate-lyases (rxn22161)
Intracellular-Sulfur (cpd27311): formula S, charge 0; SMILES [S]; InChIKey NINIDFKCEFEMDL-UHFFFAOYSA-N; synonyms 16S; Elemental sulfur; S; S0; S8; Schwefel; Sulfur; Sulfur, precipitated; KEGG C00087; MetaCyc Elemental-Sulfur, Intracellular-Sulfur; ChEBI 26833; BiGG s; obsolete
Iso-dihydrocarvones (cpd27315): formula C10H16O, charge 0, mass 152.0; SMILES C=C(C)C1CCC(C)C(=O)C1; InChIKey AZOCECCLWFDTAP-UHFFFAOYSA-N; synonyms an isodihydrocarvone; MetaCyc Iso-dihydrocarvones; reaction: NADPH + O2 + H+ + Iso-dihydrocarvones => H2O + NADP + 6-isopropenyl-3-methyloxepan-2-one (rxn25541)
Jasmonoyl-ACCs (cpd27319): formula C16H22NO4, charge -1, mass 293.0; SMILES CC/C=C\CC1C(=O)CCC1CC(=O)NC1(C(=O)[O-])CC1; InChIKey TVRBFBSVUYCAKT-ARJAWSKDSA-M; synonyms a JA-ACC; a jasmonate-ACC; a jasmonoyl-1-aminocyclopropane-1 carboxylate; a jasmonyl-1-aminocyclopropane-1 carboxylate; a jasmonyl-1-aminocyclopropane-1 carboxylic acid; a jasmonyl-1-aminocyclopropanecarboxylate; MetaCyc Jasmonoyl-ACCs; reaction: ATP + 1-Aminocyclopropane-1-carboxylate + Jasmonic-Acids <=> PPi + AMP + H+ + Jasmonoyl-ACCs (rxn20914)
Jasmonoyl-Glutamines (cpd27320): formula C17H25N2O5, charge -1, mass 338.0; SMILES CC/C=C\CC1C(=O)CCC1CC(=O)N[C@@H](CCC(N)=O)C(=O)[O-]; InChIKey NQOXCBDTLUTPNO-OTFPUDJKSA-M; synonyms a JA-Gln; a jasmonate-glutamine; a jasmonic acid-glutamine; a jasmonic acid-glutamine conjugate; a jasmonoyl-glutamine; a jasmonyl-glutamine; MetaCyc Jasmonoyl-Glutamines; reaction: ATP + L-Glutamine + Jasmonic-Acids <=> PPi + AMP + H+ + Jasmonoyl-Glutamines (rxn20922)
Jasmonoyl-Isoleucines (cpd27321): formula C18H28NO4, charge -1, mass 323.0; SMILES CC/C=C\CC1C(=O)CCC1CC(=O)N[C@H](C(=O)[O-])[C@@H](C)CC; InChIKey IBZYPBGPOGJMBF-PHZNYZCBSA-M; synonyms a JA-Ile; a jasmonate-isoleucine; a jasmonic acid-isoleucine; a jasmonic acid-isoleucine conjugate; a jasmonoyl-L-isoleucine; a jasmonyl isoleucine; MetaCyc Jasmonoyl-Isoleucines; reaction: ATP + L-Isoleucine + Jasmonic-Acids <=> PPi + AMP + H+ + Jasmonoyl-Isoleucines (rxn20928)
Jasmonoyl-Leucines (cpd27322): formula C18H28NO4, charge -1, mass 323.0; SMILES CC/C=C\CC1C(=O)CCC1CC(=O)N[C@@H](CC(C)C)C(=O)[O-]; InChIKey BDUIIOHQSYPXRT-GJKCTVFGSA-M; synonyms a JA-Leu; a jasmonate-leucine; a jasmonic acid-leucine; a jasmonic acid-leucine conjugate; a jasmonoyl-L-leucine; a jasmonyl-leucine; MetaCyc Jasmonoyl-Leucines; reaction: ATP + L-Leucine + Jasmonic-Acids <=> PPi + AMP + H+ + Jasmonoyl-Leucines (rxn20932)
Jasmonoyl-Phenylalanines (cpd27323): formula C21H26NO4, charge -1, mass 357.0; SMILES CC/C=C\CC1C(=O)CCC1CC(=O)N[C@@H](Cc1ccccc1)C(=O)[O-]; InChIKey BYYWRCJZFSTRMQ-YYYBFOMSSA-M; synonyms a  jasmonic acid-phenylalanine; a JA-Phe; a jasmonate-phenylalanine; a jasmonic acid-phenylalanine conjugate; a jasmonoyl-L-phenylalanine; a jasmonyl-phenylalanine; a phenylalanine-jasmonate conjugate; MetaCyc Jasmonoyl-Phenylalanines; reaction: ATP + L-Phenylalanine + Jasmonic-Acids <=> PPi + AMP + H+ + Jasmonoyl-Phenylalanines (rxn20930)
Jasmonoyl-Valines (cpd27324): formula C17H26NO4, charge -1, mass 309.0; SMILES CC/C=C\CC1C(=O)CCC1CC(=O)N[C@H](C(=O)[O-])C(C)C; InChIKey LZPFFKBGBPBJAW-KHXRIMTESA-M; synonyms a JA-Val; a jasmonate-valine; a jasmonic acid-valine; a jasmonic acid-valine conjugate; a jasmonoyl-L-valine; a jasmonyl-valine; MetaCyc Jasmonoyl-Valines; reaction: ATP + L-Valine + Jasmonic-Acids <=> PPi + AMP + H+ + Jasmonoyl-Valines (rxn20931)
K-butyryl-CoA (cpd27325): formula C25H36N7O18P3S, charge -4, mass 851.0; SMILES CCC(=O)C(=O)SCCNC(=O)CCNC(=O)[C@H](O)C(C)(C)COP(=O)([O-])OP(=O)([O-])OC[C@H]1O[C@@H](n2cnc3c(N)ncnc32)[C@H](O)[C@@H]1OP(=O)([O-])[O-]; InChIKey ULJYRTGJFFJSEO-NDZSKPAWSA-J; synonyms ketobutyryl-CoA; ketobutyrylcoenzyme-A; MetaCyc K-BUTYRYL-COA
KDO-Containing-Capsular-Polysaccharides (cpd27327): synonyms a capsular polysaccharide with 3-deoxy-D-manno-2-octulosonate; MetaCyc KDO-Containing-Capsular-Polysaccharides; reaction: H2O + KDO-Containing-Capsular-Polysaccharides <=> Tetrasaccharides-with-repeating-units (rxn17907)
KERATAN (cpd27329): formula C28H46N2O21R2, charge 0; SMILES *O[C@@H]1O[C@H](CO)[C@@H](O[C@@H]2O[C@H](CO)[C@H](O)[C@H](O[C@@H]3O[C@H](CO)[C@@H](O[C@@H]4O[C@H](CO)[C@H](O)[C@H](O*)[C@H]4O)[C@H](O)[C@H]3NC(C)=O)[C@H]2O)[C@H](O)[C@H]1NC(C)=O; synonyms a keratan; MetaCyc KERATAN; reaction: 3-phosphoadenylylsulfate + KERATAN <=> Adenosine 3-5-bisphosphate + KERATAN-6-SULFATE (rxn19960)
ketopyruvate (cpd27331): formula C3HO4, charge -1, mass 102.0; SMILES O=CC(=O)C(=O)[O-]; InChIKey JSCNFEFJALUGBY-UHFFFAOYSA-M; synonyms pyr; MetaCyc KETOPYRUVATE
Kanamycin-3-phosphates (cpd27332): formula C18H35N3O13PR2, charge 1; SMILES *C[C@H]1O[C@H](O[C@H]2[C@H](O)[C@@H](O[C@H]3O[C@H](CO)[C@@H](O)[C@H]([NH3+])[C@H]3O)[C@H]([NH3+])C[C@@H]2[NH3+])[C@H](*)[C@@H](OP(=O)([O-])[O-])[C@@H]1O; synonyms a kanamycin 3'-phosphate; MetaCyc Kanamycin-3-phosphates; reaction: ATP + Kanamycins <=> ADP + H+ + Kanamycin-3-phosphates (rxn19959)
Kanamycins (cpd27333): formula C18H36N3O10R2, charge 3; SMILES *C[C@H]1O[C@H](O[C@H]2[C@H](O)[C@@H](O[C@H]3O[C@H](CO)[C@@H](O)[C@H]([NH3+])[C@H]3O)[C@H]([NH3+])C[C@@H]2[NH3+])[C@H](*)[C@@H](O)[C@@H]1O; synonyms a kanamycin; MetaCyc Kanamycins; reaction: ATP + Kanamycins <=> ADP + H+ + Kanamycin-3-phosphates (rxn19959)
Keratan-Gal-6S (cpd27334): formula C6H9O9R2S, charge -1; SMILES *O[C@@H]1O[C@H](COS(=O)(=O)[O-])[C@H](O)[C@H](O*)[C@H]1O; synonyms [keratan]-galactose 6'-sulfate; MetaCyc Keratan-Gal-6S; reaction: H2O + Keratan-Gal-6S <=> Sulfate + H+ + Keratan-galactose (rxn21955)
Keratan-galactose (cpd27335): formula C6H10O6R2, charge 0; SMILES *O[C@@H]1O[C@H](CO)[C@H](O)[C@H](O*)[C@H]1O; synonyms [keratan]-galactose; MetaCyc Keratan-galactose; reaction: H2O + Keratan-Gal-6S <=> Sulfate + H+ + Keratan-galactose (rxn21955)
Keratan-sulfate-NAcGlc (cpd27336): formula C8H13NO6R2, charge 0; SMILES *O[C@H]1O[C@H](CO)[C@@H](O*)[C@H](O)[C@H]1NC(C)=O; synonyms [keratan sulfate]-alpha-N-acetyl-D-glucosamine; a keratan glucosamine; MetaCyc Keratan-sulfate-NAcGlc; reaction: H2O + Keratan-sulfate-NAcGlcN6S <=> Sulfate + H+ + Keratan-sulfate-NAcGlc (rxn21959)
Keratan-sulfate-NAcGlcN6S (cpd27337): formula C8H12NO9R2S, charge -1; SMILES *O[C@H]1O[C@H](COS(=O)(=O)[O-])[C@@H](O*)[C@H](O)[C@H]1NC(C)=O; synonyms [keratan sulfate]-alpha-N-acetyl-D-glucosamine 6-O-sulfate; a keratan glucosamine 6-O-sulfate; MetaCyc Keratan-sulfate-NAcGlcN6S; reaction: H2O + Keratan-sulfate-NAcGlcN6S <=> Sulfate + H+ + Keratan-sulfate-NAcGlc (rxn21959)
L-5-methylhydantoin (cpd27346): formula C4H6N2O2, charge 0, mass 114.0; SMILES C[C@@H]1NC(=O)NC1=O; InChIKey VMAQYKGITHDWKL-REOHCLBHSA-N; MetaCyc L-5-METHYLHYDANTOIN
L-5-Monosubstituted-Hydantoins (cpd27347): formula C3H3N2O2R, charge 0; SMILES *c1[nH]c(=O)[nH]c1O; synonyms an L-5-monosubstituted hydantoin; MetaCyc L-5-Monosubstituted-Hydantoins; reaction: D-5-Monosubstituted-Hydantoins <=> L-5-Monosubstituted-Hydantoins (rxn25836)
4'-alpha-L-Ara4N-alpha-Kdo-(2->4)-alpha-Kdo-(2->6)-[P4'-alpha-L-ara4N]-lipid A (cpd27350): formula C115H207N3O42P2, charge -4, mass 2498.0; SMILES CCCCCCCCCCCCCC(=O)O[C@H](CCCCCCCCCCC)CC(=O)O[C@@H]1[C@@H](NC(=O)C[C@@H](CCCCCCCCCCC)OC(=O)CCCCCCCCCCC)[C@H](OC[C@H]2O[C@H](OP(=O)([O-])[O-])[C@H](NC(=O)C[C@H](O)CCCCCCCCCCC)[C@@H](OC(=O)C[C@H](O)CCCCCCCCCCC)[C@@H]2O)O[C@H](CO[C@@]2(C(=O)[O-])C[C@@H](O[C@]3(C(=O)[O-])C[C@@H](O)[C@@H](O)[C@@H]([C@H](O)CO)O3)[C@@H](O)[C@@H]([C@H](O)CO)O2)[C@H]1OP(=O)([O-])O[C@H]1OC[C@H]([NH3+])[C@H](O)[C@H]1O; InChIKey LXMYMRJTVHRJDS-ONGUXPFGSA-J; synonyms L-Ara4N-modified (KDO)2-Lipid A; alpha-Kdo-(2->4)-alpha-Kdo-(2->6)-[P4'-alpha-L-ara4N]-lipid A (E. coli); alpha-Kdo-(2->4)-alpha-Kdo-(2->6)-lipid IIA; MetaCyc L-ARA4N-MODIFIED-KDO2-LIPID-A; reaction: 2 di-trans,poly-cis-Undecaprenyl phosphate + 4'-alpha-L-Ara4N-alpha-Kdo-(2->4)-alpha-Kdo-(2->6)-[P4'-alpha-L-ara4N]-lipid A => kdo2-lipid a + 2 Undecaprenyl phosphate alpha-L-Ara4N (rxn25998)
L-Aminoacyl-L-Amino-Acids (cpd27353): formula C4H6N2O3R2, charge 0; SMILES *[C@H]([NH3+])C(=O)N[C@@H](*)C(=O)[O-]; MetaCyc L-Aminoacyl-L-Amino-Acids; reaction: ATP + 2 L-Amino-Acids <=> ADP + Phosphate + H+ + L-Aminoacyl-L-Amino-Acids (rxn19005)
L-Cysteine-Desulfurases-with-Prosequence (cpd27356): MetaCyc L-Cysteine-Desulfurases-with-Prosequence; reaction: L-Cysteine-Desulfurases-with-Prosequence <=> L-Cysteine-Desulfurases + Peptides (rxn22942)
L-erythro-ascorbate (cpd27357): formula C5H6O3, charge 0, mass 113.0; SMILES O=C1C=CC(CO)O1; InChIKey AWNLUIGMHSSXHB-UHFFFAOYSA-N; synonyms 5-(hydroxymethyl)-2(5H)-furanone; erythro-ascorbate; MetaCyc L-ERYTHRO-ASCORBATE
L-FUCOSE (cpd27358): formula C6H12O5, charge 0, mass 164.0; SMILES C[C@@H]1OC(O)[C@@H](O)[C@H](O)[C@@H]1O; InChIKey SHZGCJCMOBCMKK-DHVFOXMCSA-N; synonyms (-)-L-Fucose; (3S,4R,5R,6S)-6-methyloxane-2,3,4,5-tetrol; (3S,4R,5R,6S)-6-methyltetrahydropyran-2,3,4,5-tetrol; (3S,4R,5S,6S)-6-methyloxane-2,3,4,5-tetrol; 6-Deoxy-L-galactose; 6-deoxy-L-galactopyranose; L-(-)-Fucose; L-Fucopyranoses; KEGG C01019; MetaCyc L-FUCOSE, L-Fucopyranoses; ChEBI 2181; BiGG fuc__L; obsolete